MNXR134651: reaction in the MetaNetX namespace

Reaction: NADP(+) (MNXM5) + 5-O-beta-D-mycaminosyltylonolide (MNXM739498) + H2O (WATER) = 5-O-beta-D-mycaminosyltylactone (MNXM6932) + O2 (MNXM735438) + NADPH (MNXM738702)
Not balanced or not checked.
Compounds:
- NADP(+) (MNXM5; chebi:58349), C21H25N7O17P3, charge -3, SMILES NC(=O)C1=CC=C[N+]([C@@H]2O[C@H](COP(=O)([O-])OP(=O)([O-])OC[C@H]3O[C@@H](N4C=NC5=C4N=CN=C5N)[C@H](OP(=O)([O-])[O-])[C@@H]3O)[C@@H](O)[C@H]2O)=C1
- 5-O-beta-D-mycaminosyltylonolide (MNXM739498; chebi:76804), C31H52NO10, charge 1, SMILES CC[C@H]1OC(=O)C[C@@H](O)[C@H](C)[C@@H](O[C@@H]2O[C@H](C)[C@@H](O)[C@H]([NH+](C)C)[C@H]2O)[C@@H](CC=O)C[C@@H](C)C(=O)/C=C/C(C)=C/[C@@H]1CO
- H2O (WATER; mnx:WATER), H2O, charge 0, SMILES [H]O[H]
- 5-O-beta-D-mycaminosyltylactone (MNXM6932; chebi:76802), C31H54NO8, charge 1, SMILES CC[C@H]1C[C@@H](C)C(=O)/C=C/C(C)=C/[C@H](C)[C@@H](CC)OC(=O)C[C@@H](O)[C@H](C)[C@H]1O[C@@H]1O[C@H](C)[C@@H](O)[C@H]([NH+](C)C)[C@H]1O
- O2 (MNXM735438; chebi:15379), O2, charge 0, SMILES O=O
- NADPH (MNXM738702; chebi:57783), C21H26N7O17P3, charge -4, SMILES NC(=O)C1=CN([C@@H]2O[C@H](COP(=O)([O-])OP(=O)([O-])OC[C@H]3O[C@@H](N4C=NC5=C4N=CN=C5N)[C@H](OP(=O)([O-])[O-])[C@@H]3O)[C@@H](O)[C@H]2O)C=CC1

The same reaction in each source database:
- ModelSEED rxn04310: NADPH + O2 + 5-O-beta-D-Mycaminosyltylactone = H2O + NADP + 5-O-beta-D-Mycaminosyltylonolide
